Reaction: NADH + H+ + Nitrofuran <-> NAD+ + Reduced nitrofuran (SABIO-RK)

Escherichia coli: With NAD or NADP as acceptor (EC 1.7.1), nfsB (P38489). Source: Structural and mechanistic studies of Escherichia coli nitroreductase with the antibiotic nitrofurazone. Reversed binding orientations in different redox states of the enzyme (PMID 15684426).
  H+ + Nitrofuran + NADH => NAD+ + Reduced nitrofuran; cofactor Riboflavin-5-phosphate; rate law Michaelis-Menten; recombinant; 25 °C; Km(NADH) 3e-06 ± 1e-06 M, concentration(Nitrofuran) 0.001 M, kcat 4.3 ± 0.4 s^-1, concentration(NADH) 0 to 6e-05 M
  H+ + NADH + Nitrofuran => NAD+ + Reduced nitrofuran; cofactor Riboflavin-5-phosphate; rate law Michaelis-Menten; recombinant; 25 °C; concentration(NADH) 6e-05 M, concentration(Nitrofuran) 0 to 0.001 M, kcat 4.3 ± 0.3 s^-1, Km(Nitrofuran) 0.00045 ± 1.2e-05 M